Pathway figure: Results of significant canonical pathways associated with ion-transport and the molecules involved
Paper: RNA sequencing-based analysis of the laying hen uterus revealed the novel genes and biological pathways involved in the eggshell biomineralization. Nirvay Sah, et al. Sci Rep. 2018;8:16853. PMC6237962, F3
Text mining of the figure suggests these Homo sapiens genes: PLN, RYR2, ATR
Text mining of the figure suggests these Mus musculus genes: H20, Pln, Ryr2, Atr

Caption: Results of significant canonical pathways associated with ion-transport and the molecules involved. (a) Calcium Transport- I pathway. (b) cAMP-mediated signaling pathway. (c) Cardiac-β-adrenergic signaling pathway. The canonical pathways were analyzed using QIAGEN’s Ingenuity Pathway Analysis (IPA; QIAGEN Inc, https://www.qiagenbioinformatics.com/products/ingenuity-pathway-analysis). Differentially expressed genes in the layers were subjected to IPA analysis and significant canonical pathways were identified at P-value < 0.05. Above identified canonical pathways demonstrate how the candidate molecules (genes) are involved in ion-transport.
